Curated chemical-gene interactions, Comparative Toxicogenomics Database
Organism: Homo sapiens

The compound results in decreased activity of protein:
- CYP11B1, CYP11B2, CYP17A1, CYP19A1 (PMID 15743198)
- CYP51A1 (PMID 16989930)

The compound results in increased activity of protein:
- CYP19A1 (PMID 21854827)

Interactions in context:
- Genistein inhibits the reaction [the compound results in increased activity of CYP19A1 protein] (PMID 21854827)
- CYP2A6 protein affects the metabolism of the compound (PMID 15980104)
- CYP2A6 protein results in increased metabolism of the compound (PMID 12464242, 12487152)
- the compound binds to and results in decreased activity of ESR1 protein (PMID 33049310)
- the compound binds to and results in increased activity of NR1I2 protein (PMID 33049310)
- [Dexamethasone co-treated with the compound] inhibits the reaction [Testosterone results in increased expression of TFF1 mRNA] (PMID 15525692)
- the compound inhibits the reaction [bisphenol A results in increased expression of TFF1 mRNA] (PMID 15525692)
- the compound inhibits the reaction [Testosterone results in increased expression of TFF1 mRNA] (PMID 15525692)

Compound: Fadrozole (MeSH D017316)
